hypobromite (cpd39829) in ModelSEED biochemistry

formula HBrO, charge 0; SMILES OBr; InChIKey CUILPNURFADTPE-UHFFFAOYSA-N

Synonyms: Hypobromit; [BrO](-); oxidobromate(1-)

ChEBI 29250

Formed in:
- H2O2 + H+ + HBr <=> H2O + hypobromite (rxn55999)
Consumed in:
- hypobromite + (5R)-5-hydroxy-L-lysyl-[collagen] + L-methionyl-[collagen] <=> H2O + H+ + HBr + [collagen]-(5R)-5-hydroxy-L-lysyl-N-S-L-methionyl-[collagen] (rxn55998)
- hypobromite + L-lysyl-[collagen] + L-methionyl-[collagen] <=> H2O + H+ + HBr + [collagen]-L-lysyl-N-S-L-methionyl-[collagen] (rxn56001)
- H+ + hypobromite + L-tyrosyl-[protein] <=> H2O + 3-bromo-L-tyrosyl-[protein] (rxn56696)